MNXR202051: secondary-alkyl amine dehydrogenase [NAD(P)(+)]

Reaction: NADH + a ketone + H(+) + NH4(+) = a secondary alkyl amine + NAD(+) + H2O
Mass and charge balanced.
Compounds:
- NADH (MNXM10; chebi:57945), C21H27N7O14P2, charge -2, SMILES NC(=O)C1=CN([C@@H]2O[C@H](COP(=O)([O-])OP(=O)([O-])OC[C@H]3O[C@@H](N4C=NC5=C4N=CN=C5N)[C@H](O)[C@@H]3O)[C@@H](O)[C@H]2O)C=CC1
- a ketone (MNXM1364674; chebi:17087), CO*2, charge 0, SMILES [*]C([*])=O
- H(+) (MNXM1; mnx:PROTON), H, charge 1, SMILES [H+]
- NH4(+) (MNXM729302; chebi:28938), H4N, charge 1, SMILES [H][N+]([H])([H])[H]
- a secondary alkyl amine (MNXM1561209; chebi:193112), CH4N*2, charge 1, SMILES [*]C([*])[NH3+]
- NAD(+) (MNXM8; chebi:57540), C21H26N7O14P2, charge -1, SMILES NC(=O)C1=CC=C[N+]([C@@H]2O[C@H](COP(=O)([O-])OP(=O)([O-])OC[C@H]3O[C@@H](N4C=NC5=C4N=CN=C5N)[C@H](O)[C@@H]3O)[C@@H](O)[C@H]2O)=C1
- H2O (WATER; mnx:WATER), H2O, charge 0, SMILES [H]O[H]
EC numbers: 1.4.1.28 (secondary-alkyl amine dehydrogenase [NAD(P)(+)])

The same reaction in each source database:
- Rhea 74175: a secondary alkyl amine + NAD(+) + H2O = a ketone + NH4(+) + NADH + H(+)
